Curated chemical-gene interactions, Comparative Toxicogenomics Database
Organism: Cricetulus griseus

Effects on cell and tissue processes:
- the compound results in increased negative regulation of mitotic cell cycle, in CHO Cells (PMID 6828043)

Compound: galangin (MeSH C037032)
